A drug group

Class
  Hypolipidemic agent
  DG01946  Hypolipidemic agent
  DG03128  Anti-PCSK9 antibody and siRNA

This drug group is Inclisiran.
KEGG drug group DG03216

Members
  D11931  Inclisiran (USAN/INN)
  D12293  Inclisiran sodium (JAN)  <JP/US>

Comment
  ATC code: C10AX16
